dTDP-β-L-rhamnose biosynthesis

Organism: Escherichia coli K-12 MG1655
Source: EcoCyc 27.1

Identifier: DTDPRHAMSYN-PWY
Pathway class: dTDP-sugar Biosynthesis
Part of: O-antigen building blocks biosynthesis (E. coli)
Evidence: experimental

Summary:
This is the synthesis pathway of an element in lipopolysaccharide present in ECA, the enterobacterial common antigen, and in O-antigen. E. coli K12 lacks at least one enzyme necessary for O-antigen synthesis due to mutations in the rfb gene cluster. [PMID 7517391, 7512872] 

All four dTDP-L-rhamnose biosynthesis genes (rfbA, rfbB, rfbC and rfbD) have been characterized. dTDP-glucose pyrophosphorylase, which is encoded by the rfbA gene, catalyzes the formation of dTDP-glucose. dTDP-glucose is then converted to dTDP-4-keto-6-deoxyglucose by dTDP-glucose 4,6-dehydratase, which is encoded by the rfbB gene. dTDP-4-dehydrorhamnose 3,5-epimerase, encoded by the rfbC gene, forms a complex with dTDP-4-dehydrorhamnose reductase, encoded by rfbD gene. They act sequentially on dTDP-4-keto-6-deoxyglucose to give dTDP-6-deoxy-β-L-mannose, also known as dTDP-L-rhamnose. [PMID 11697907, 10217500, 14670712]

Steps:
1. D-glucopyranose 6-phosphate <=> α-D-glucopyranose 1-phosphate (EC 5.4.2.2; PHOSPHOGLUCMUT-RXN)
   enzyme: phosphoglucomutase, encoded by pgm (b0688); cofactors: Mg2+; activated by L-cysteine, α-glucose 1,6-bisphosphate; inhibited by GTP (noncompetitive), coenzyme A (noncompetitive), dTDP (noncompetitive), α-glucose 1,6-bisphosphate (competitive), Cu+, Fe2+, p-chloromercuribenzoate, Be2+, acetyl-CoA (noncompetitive), α-D-glucopyranose 1-phosphate (competitive), Mn2+, Al3+; Km α-D-glucopyranose 1-phosphate 60 µM; evidence: experimental, PMID 14216423, 4563765. Note: The enzyme is dependent on the presence of α-D-glucose 1,6-bisphosphate for activity [PMID 14216423].
2. H+ + α-D-glucopyranose 1-phosphate + dTTP => dTDP-α-D-glucose + diphosphate (EC 2.7.7.24; DTDPGLUCOSEPP-RXN)
   enzyme: glucose-1-phosphate thymidylyltransferase, encoded by rffH (b3789); evidence: experimental, PMID 7559340
   enzyme: glucose-1-phosphate thymidylyltransferase, encoded by rfbA (b2039); cofactors: Mg2+; inhibited by UDP-α-D-glucose (competitive), dTDP-β-L-rhamnose, dTDP-α-D-glucose, diphosphate; Km diphosphate 154 µM, dTDP-α-D-glucose 95 µM, dTTP 20.5 µM, α-D-glucopyranose 1-phosphate 34 µM; kcat dTDP-α-D-glucose 95 /s, diphosphate 154 /s; evidence: experimental, PMID 11697907
3. dTDP-α-D-glucose => H2O + dTDP-4-dehydro-6-deoxy-α-D-glucopyranose (EC 4.2.1.46; DTDPGLUCDEHYDRAT-RXN)
   enzyme: dTDP-glucose 4,6-dehydratase, encoded by rfbB (b2041); cofactors: NAD+; inhibited by dTDP-6-deoxy-α-D-glucose (competitive), R'C(R)SH, TDP-6-DEOXY-D-GLUCOSE (competitive); Km dTDP-α-D-glucose 71.4 µM; evidence: experimental, PMID 7517390, 4312478, 4869560, 4320607, 4307450. Note: An enzyme from E. coli B with this activity was purified and characterized by [PMID 14284740, 4307450, 4309149, 4315353, 9011374].
   enzyme: dTDP-glucose 4,6-dehydratase, encoded by rffG (b3788); cofactors: NAD+; Km dTDP-α-D-glucose 6 µM; kcat dTDP-α-D-glucose 4.9 /s; evidence: experimental, PMID 11076501, 11380254. Note: An enzyme from E. coli B with this activity was purified and characterized by [PMID 14284740, 4307450, 4309149, 4315353, 9011374].
4. dTDP-4-dehydro-6-deoxy-α-D-glucopyranose => dTDP-4-dehydro-β-L-rhamnose (EC 5.1.3.13; DTDPDEHYDRHAMEPIM-RXN)
   enzyme: dTDP-4-dehydrorhamnose 3,5-epimerase, encoded by rfbC (b2038); evidence: experimental, PMID 10217500
5. H+ + NADPH + dTDP-4-dehydro-β-L-rhamnose => NADP+ + dTDP-β-L-rhamnose (EC 1.1.1.133; DTDPDEHYRHAMREDUCT-RXN)
   enzyme: dTDP-4-dehydrorhamnose reductase, encoded by rfbD (b2040)

Genes (7): pgm, rffH, rfbA, rfbB, rffG, rfbC, rfbD
